2 L-tryptophan = cyclo(L-Trp-L-Trp) + 2 H2O
Rhea reaction RHEA:80527

Participants:
- 2 x L-tryptophan [L-tryptophan zwitterion]: CHEBI:57912; formula C11H12N2O2, charge 0; SMILES [NH3+][C@@H](Cc1c[nH]c2ccccc12)C(=O)[O-]
- cyclo(L-Trp-L-Trp) [cyclo(L-tryptophyl-L-tryptophyl)]: CHEBI:232460; formula C22H20N4O2, charge 0; SMILES O=C1N[C@@H](Cc2c[nH]c3ccccc23)C(=O)N[C@H]1Cc1c[nH]c2ccccc12
- 2 x H2O [water]: CHEBI:15377; formula H2O, charge 0; SMILES O
Reaction SMILES (left to right): [NH3+][C@@H](CC1=CNC2=C1C=CC=C2)C(=O)[O-].[NH3+][C@@H](CC1=CNC2=C1C=CC=C2)C(=O)[O-]>>O=C1N[C@@H](CC2=CNC3=CC=CC=C23)C(=O)N[C@H]1CC1=CNC2=CC=CC=C12.[H]O[H].[H]O[H]
Status: approved, chemically balanced.

Enzymes curated in Swiss-Prot (1 proteins, 1 organisms):
- Penicillium ochrochloron: okaA, Nonribosomal peptide synthetase rstn8 (A0A2Z5UHX0; physiological direction left-to-right; experimental; PMID:28631282)

Literature: PMID:28631282
